The interconnected signaling pathway of sexual development in S. macrospora
Catalytic Subunit 1 of Protein Phosphatase 2A Is a Subunit of the STRIPAK Complex and Governs Fungal Sexual Development. Anna Beier, et al. mBio. 2016 May-Jun;7(3):e00870-16. PMC4916389, F7

The interconnected signaling pathway of sexual development in S. macrospora. On the basis of functional characterization and protein-protein interaction studies, STRIPAK (C) hypothetically interacts with the SIN (A), TORC2 (B), and the CWI pathway (D). (A) The SIN is composed of three kinases and an adjacent kinase (). Phenotypic analysis of STRIPAK mutants and TAP-MS data suggest a functional relationship between the SIN and STRIPAK in S. macrospora (). (B) TORC2 targets TAP42, and SAC7 interacts with PP2Ac1. SAC7 is a GTPase-activating protein and regulates the small GTPase RHO1, a subunit of the CWI pathway (). (C and D) Several STRIPAK and CWI pathway subunits interact, and cell wall stress-related growth defects in the Δpp2Ac1, Δpro22, and Δpp2Ac1 Δpro22 mutant strains point toward a relationship between the two pathways. Models of STRIPAK and CWI pathways are adapted from references 27 and 25, respectively. Interaction partners of PP2Ac1 are framed by bold lines. Solid gray arrows, dashed black arrows, dashed gray lines, and dotted gray lines indicate functions, signaling pathways, negative regulation, and putative translocation, respectively. GCK, germinal-center kinase.
